MNXR155285: CDP-choline: diacylglycerol choline phosphotransferase (18:0/16:0)

Reaction: 1,2-Diacyl-sn-glycerol(18:0/16:0) + CDP-choline = Phosphatidylcholine(18:0/16:0) + CMP
Not balanced or not checked.
Compounds:
- 1,2-Diacyl-sn-glycerol(18:0/16:0) (MNXM1091533; biggM:12dgr180160)
- CDP-choline (MNXM1103046; chebi:58779), C14H25N4O11P2, charge -1, SMILES C[N+](C)(C)CCOP(=O)([O-])OP(=O)([O-])OC[C@H]1O[C@@H](N2C=CC(N)=NC2=O)[C@H](O)[C@@H]1O
- Phosphatidylcholine(18:0/16:0) (MNXM1093749; biggM:pc180160)
- CMP (MNXM1103302; chebi:60377), C9H12N3O8P, charge -2, SMILES NC1=NC(=O)N([C@@H]2O[C@H](COP(=O)([O-])[O-])[C@@H](O)[C@H]2O)C=C1

The same reaction in each source database:
- BiGG CHOPT_STC_PALM_c (CDP-choline: diacylglycerol choline phosphotransferase (18:0/16:0)): CMP C9H12N3O8P + H+ + Phosphatidylcholine(18:0/16:0) = CDPcholine C14H25N4O11P2 + 1,2-Diacyl-sn-glycerol(18:0/16:0)
